Two primary pathways produce ceramides in cells: (a) de novo synthesis (b) re-acylation of sphingosine (salvage pathway)
Ceramide Synthases Are Attractive Drug Targets for Treating Metabolic Diseases. Suryaprakash Raichur. Front Endocrinol (Lausanne). 2020;11:483. PMC7403459, F1

Possible Homo sapiens genes, matched automatically to the figure's text: CERS2, CERS3, CERS4, CERS5
